Phospholipid biosynthesis I

Organism: Oryza sativa
Source: Plant Reactome R-OSA-1119402; GO: phospholipid biosynthetic process (GO:0008654)

Parent pathway: Fatty acid and lipid metabolism

In plant cells, major phospholipids are phosphatidylcholine, phosphatidylethanolamine, phosphatidylserine, phospahtidylinositol and phosphatidylglycerol. Bisphosphatidylglycerol and cardiolipin are found in lesser amount (Guschina et al., 2014). Diacylglycerol (a pathway intermediate) is used in production of other glycosylglycerides. Compartmentation of phospholipid biosynthesis is complex, apparantly involving at least three compartments to produce final product. These compartments include mitochondria, golgi apparatus, endoplsmic reticulum and chloroplasts. There is different level of dependency and independency of these organelles for different biosynthetic steps, which still needs to be explored.
Data source: RiceCyc
PMID: 3005242, 10066765, 21554450, 22956125, 16659873, 16660845, 16658497, 24565795, 22147755

Steps, following the curated links (steps without a link are placed after those that make their inputs):

Step 1: G3P from DHAP
Glycerol-3-phosphate dehydrogenase catalyze conversion of dihydroacetone phosphate into glycerol-3-phosphate.This reaction is a reversible reaction.
DHAP + H+ + NAD(P)H => G3P + NAD(P)+
Takes place in: cytosol
Catalysed by: Glycerol-3-phosphate dehydrogenase, glycerol-3-phosphate dehydrogenase [NAD(P)+] activity (EC 1.1.1.94)
Where:
  DHAP = glycerone phosphate(2-)
  G3P = sn-glycerol 3-phosphate(2-)
  Glycerol-3-phosphate dehydrogenase = any of Glycerol-3-phosphate dehydrogenase (Os01g0971600), Glycerol-3-phosphate dehydrogenase (Os01g0801600), Glycerol-3-phosphate dehydrogenase (Os05g0495700), Glycerol-3-phosphate dehydrogenase (Os01g0939600)

Step 2: DHAP from G3P
Glycerol-3-phosphate dehydrogenase catalyze conversion of dihydroacetone phosphate into glycerol-3-phosphate.This reaction is a reversible reaction.
G3P [chloroplast stroma] + NAD+ [chloroplast] => DHAP [chloroplast] + NADH [chloroplast] + H+ [chloroplast]
Catalysed by: Glycerol-3-phosphate dehydrogenase (Os07g0229800) [chloroplast stroma], glycerol-3-phosphate dehydrogenase [NAD(P)+] activity (EC 1.1.1.94)

Step 3: G3P from DHAP
Glycerol-3-phosphate dehydrogenase catalyze conversion of dihydroacetone phosphate into glycerol-3-phosphate.This reaction is a reversible reaction.
H+ [chloroplast] + NADH [chloroplast] + DHAP [chloroplast] => G3P [chloroplast stroma] + NAD+ [chloroplast]
Catalysed by: Glycerol-3-phosphate dehydrogenase (Os07g0229800) [chloroplast stroma], glycerol-3-phosphate dehydrogenase [NAD(P)+] activity (EC 1.1.1.94)

Step 4: Synthesis of 1-acyl-sn-glycerol-3-phosphate
glycerol-3-phosphate O-acyltransferase catalyze conversion of glycerol-3-phosphate into 1-acyl-sn-glycerol-3-phosphate utilizing acyl donar. Plant cell contains three types of glycerol-3-phosphate acyltransferase located in chloroplast, mitochondria and cytosol (Murata et al., 1997).
G3P + acyl-CoA => 1-acyl LPA + CoA-SH
Takes place in: cytosol
Catalysed by: Glycerol-3-phosphate-O-acyltransferase (Os07g0531600) [endoplasmic reticulum membrane], glycerol-3-phosphate O-acyltransferase activity (EC 2.3.1.15)
Where:
  1-acyl LPA = 1-acyl-sn-glycerol 3-phosphate
  CoA-SH = coenzyme A(4-)

Step 5: Synthesis of phosphatidic acid
1-acyl LPA + acyl-CoA => PA + CoA-SH
Takes place in: cytosol
Catalysed by: 1-acylglycerol-3-phosphate acyltransferase (Os11g0637800) [endoplasmic reticulum membrane], 1-acylglycerol-3-phosphate O-acyltransferase activity (EC 2.3.1.51)
Where:
  PA = phosphatidate(2-)
Next: step 6

Step 6: CDP-DAG synthesis
Phosphatidate cytidyltransferase residing on endoplasmic membrane catalyzes conversion of 1,2-diacyl-sn-glycerol 3-phosphate to CDP-diacylglycerol.
CTP [cytosol] + PA [cytosol] => CDP-DAG [endoplasmic reticulum membrane] + PPi [cytosol]
Catalysed by: Phosphatidate cytidylyltransferase [endoplasmic reticulum membrane], phosphatidate cytidylyltransferase activity (EC 2.7.7.41)
Where:
  CDP-DAG = CDP-diacylglycerol(2-)
  Phosphatidate cytidylyltransferase = any of phosphatidate cytidylyltransferase (LOC4325310), phosphatidate cytidylyltransferase (Os10g0327300), phosphatidate cytidylyltransferase (Os11g0105800)
Next: step 7
Leads on, in another pathway, to: CDP-diacylglycerol+glycerol-3-phosphate-->phosphatidylglycerol phosphate+CMP (in Cardiolipin biosynthesis)

Step 7: Synthesis of phosphatidylserine
L-Ser [cytosol] + CDP-DAG [endoplasmic reticulum membrane] => CMP [cytosol] + PS [endoplasmic reticulum membrane]
Catalysed by: CDP-DAG-serine O-phosphatidyltransferase [endoplasmic reticulum membrane], CDP-diacylglycerol-serine O-phosphatidyltransferase activity (EC 2.7.8.8)
Where:
  L-Ser = L-serine zwitterion
  CMP = cytidine 5'-monophosphate(2-)
  PS = 3-sn-phosphatidyl-L-serine
  CDP-DAG-serine O-phosphatidyltransferase = any of CDP-DAG-serine O-phosphatidyltransferase (PSS2), CDP-DAG-serine O-phosphatidyltransferase (PSS1), CDP-DAG-serine O-phosphatidyltransferase (PSS3)

Step 8: Phosphatidylserine transport
Supply of phosphatidylserine (PS) to mitochondria is essential because majority of phosphatidylethanolamine is formed by decarboxylation of PS in mitochondria (Flis and Daum, 2013). Contacts between ER and mitochondria might also exist in plants, as in animal and yeast cells but no evidence of phospholipid exchange between the two organelles has yet been found in plants.
PS [endoplasmic reticulum membrane] => PS [mitochondrial inner membrane]
PMID: 23732475

Step 9: Decarboxylation of phosphatidylserine
PS [mitochondrial inner membrane] => PE [mitochondrial inner membrane] + CO2 [mitochondrial matrix]
Catalysed by: Phosphatidylserine decarboxylase [mitochondrial inner membrane], phosphatidylserine decarboxylase activity (EC 4.1.1.65)
Where:
  PE = phosphatidylethanolamine zwitterion
  Phosphatidylserine decarboxylase = any of Phosphatidylserine decarboxylase (PSD1), Phosphatidylserine decarboxylase (PSD2)

Step 10: Synthesis of 1-acyl-sn-glycerol-3-phosphate
glycerol-3-phosphate O-acyltransferase catalyze conversion of glycerol-3-phosphate into 1-acyl-sn-glycerol-3-phosphate utilizing acyl donar. Plant cell contains three types of glycerol-3-phosphate acyltransferase located in chloroplast, mitochondria and cytosol (Murata et al., 1997).
acyl-CoA [chloroplast stroma] + G3P [chloroplast stroma] => 1-acyl-sn-glycerol-3-phosphate [chloroplast envelope] + CoA-SH [chloroplast stroma]
Catalysed by: Glycerol-3-phosphate-O-acyltransferase (Os10g0577900) [chloroplast stroma], glycerol-3-phosphate O-acyltransferase activity (EC 2.3.1.15)

Step 11: Synthesis of phosphatidic acid
1-acyl-sn-glycerol-3-phosphate [chloroplast envelope] + acyl-CoA [chloroplast stroma] => PA [chloroplast envelope] + CoA-SH [chloroplast stroma]
Catalysed by: 1-acylglycerol-3-phosphate O-acyltransferase [chloroplast envelope], 1-acylglycerol-3-phosphate O-acyltransferase activity (EC 2.3.1.51)
Where:
  1-acylglycerol-3-phosphate O-acyltransferase = any of 1-acylglycerol-3-phosphate acyltransferase (Os10g0497100), 1-acylglycerol-3-phosphate acyltransferase (Os05g0502200), 1-acylglycerol-3-phosphate acyltransferase (Os01g0782500)

Step 12: DHAP from G3P
Glycerol-3-phosphate dehydrogenase catalyze conversion of dihydroacetone phosphate into glycerol-3-phosphate.This reaction is a reversible reaction.
G3P + NAD(P)+ => DHAP + H+ + NAD(P)H
Takes place in: cytosol
Catalysed by: Glycerol-3-phosphate dehydrogenase, glycerol-3-phosphate dehydrogenase [NAD(P)+] activity (EC 1.1.1.94)

Genes (19): LOC4325310, Os01g0782500, Os01g0801600, Os01g0939600, Os01g0971600, Os05g0495700, Os05g0502200, Os07g0229800, Os07g0531600, Os10g0327300, Os10g0497100, Os10g0577900, Os11g0105800, Os11g0637800, PSD1, PSD2, PSS1, PSS2, PSS3